D-isocitrate (cpd29663) in ModelSEED biochemistry

formula C6H8O7, charge 0, mass 192.125

Synonyms: I-CIT; isocitrate; isocitric acid; pentaric acid, 3-carboxy-2,3-dideoxy-; threo-Ds-isocitrate

Formed in:
- CO2 + 2-Oxoglutarate + NAD(P)H <=> NAD(P) + D-isocitrate (rxn28359)
Consumed in:
- NAD + D-isocitrate <=> NADH + CO2 + 2-Oxoglutarate + 3 H+ (rxn27954, EC 1.1.1.41)